cinnamate esters biosynthesis

Organisms with evidence: Phaseolus vulgaris, Vanilla planifolia, Ipomoea batatas, Fragaria x ananassa
Source: PlantCyc 17.0

Reaction steps:
1. UDP-α-D-glucose + trans-cinnamate => UDP + cinnamoyl-β-D-glucoside (EC 2.4.1.177; CINNAMATE-GLUCOSYLTRANSFERASE-RXN)
   enzyme: trans-cinnamate glucosyltransferase [Nicotiana tabacum], encoded by TOGT1; evidence: PMID 9824316. Note: Togt1 (tobacco glucosyltransferase 1) is a member of group D of the glycosyltransferase. Members of this group have been shown to act on a wide variety of substrates. Based on in vitro assays, the Togt1 protein can act upon a number of phenylpropanoids and it has a low level of activity against some benzoic compounds, such as salicylate. One of the highest levels of Togt1 activity is observed with scopoletin, a compound with antimicrobial properties. Scopoletin levels increase in tomato during a hypersensitive response (HR) reaction to TMV (tobacco mosaic virus), however, in planta its glycoside, scopolin accumulates. Given the potential role of this enzyme in defense and the hypersensitive response, it is not surprising the Togt1 is induced by a fungal elicitor, the defense hormone salicylic acid, and during TMV-stimulated HR. Moreover, over-expression of Togt1 in tobacco leads to increased scopolin-glucosyltransferase activity and an accelerated cell death in a hypersensitive response to TMV. For the compounds tested using a GST:TOGT1 fusion expressed in E.coli, the relative activities of TOGT1 using various substrates are roughly: scopoletin (100%), esculetin (110%), umbelliferone (40%), benzoate, salicylate, and 3-hydroxybenzoate (less than 10% each), 4-hydroxybenzoate (58%), trans-cinnamate (45%), 4-coumarate (60%), trans-caffeate (60%), ferulate (20%), 2-coumarate (58%), coniferyl alcohol (25%), and trans-5-O-caffeoyl-D-quinate (barely detectable).
   enzyme: UDP-Glc:cinnamate glucosyltransferase [Fragaria x ananassa], encoded by FaGT2; evidence: PMID 16443693. Note: A cDNA clone was isolated from Fragaria x ananassa fruits, which encodes a UDP-glucose:cinnamate glucosyltransferase, FaGT2. This catalyzes the formation of 1-O-acyl-Glc esters of trans-cinnamate, benzoate and other derivatives in vitro.
   enzyme: cinnamate beta-D-glucosyltransferase [Lotus japonicus], encoded by LjContig00222g0010297, Lj4g0011175, Lj4g0025345, Lj4g0017317, Lj1g0007161, Lj3g0000963, Lj4g0004361, Lj4g0020319, Lj4g0023686, Lj6g0025855, Lj6g0022690, Lj4g0000540, Lj1g0021979
   enzyme: Glyma.02G105300 [Glycine max], encoded by Glyma.02G105300
   enzyme: Glyma.02G104800 [Glycine max], encoded by Glyma.02G104800
   enzyme: UDPG: cinnamic acid glucosyltransferase [Phaseolus vulgaris], gene not recorded. Note: A cell suspension of Phaseolus vulgaris was exogenously supplied with fungal elicitor and trans-cinnamatecinnamic acid. The metabolized rapidly by a cytosolic UDPG: cinnamic acid glucosyl transferase. This was also observed in alfa alfa.
   enzyme: UDPG:t-cinnamate glucosyltransferase [Ipomoea batatas], gene not recorded; evidence: PMID 6231280. Note: An enzyme has been purified from sweet potato root and characterized, it requires UDP-glucose as the glycosyl donor. It also showed activity toward various aromatic carboxylic acid derivatives; t-cinnamic acid, p-coumaric acid, O-coumaric acid and caffeic acid.
   enzyme: Glyma.02G105100 [Glycine max], encoded by Glyma.02G105100
   enzyme: Glyma.02G104500 [Glycine max], encoded by Glyma.02G104500
   enzyme: Glyma.07G215500 [Glycine max], encoded by Glyma.07G215500
   enzyme: Glyma.17G019400 [Glycine max], encoded by Glyma.17G019400
   enzyme: Glyma.17G019600 [Glycine max], encoded by Glyma.17G019600
   enzyme: Glyma.02G104900 [Glycine max], encoded by Glyma.02G104900
   enzyme: cinnamate glucosyltransferase [Vigna angularis], encoded by AOG; evidence: PMID 12114582. Note: The Adzuki bean AOG gene was first detected in the hypocotyl of seedlings treated with abscisic acid (ABA). The predicted protein contained signature motifs of UDP-glucose transferases as well as a peroxisome targeting signal. The UDP-glucose transferase activity was biochemically assessed by expressing the AOG gene in E. coli as a GST-fusion protein which upon purification was able to catalyze the transfer of glucose from UDP-glucose to ABA. The purified protein was about 100- to 300-fold more active than a crude extract containing the AOG protein. This crude extract was however used to determine the optimum pH range of the enzyme (6.0 to 7.3). The substrate specificity of the enzyme was also analyzed: the strongest signal was obtained with 2-trans-abscisate, about 6 times higher than 2-cis-abscisate. On the other hand, neither salicylate, (indol-3-yl)acetate, (-)-jasmonate, gibberellin A3, trans-zeatin, nor phaseic acid were transglucosylated by the enzyme. The protein was incidentally shown to glycosylate trans-cinnamate, albeit poorly. The presence in the protein sequence of three N-glycosylation sites led the authors to postulate that AOG might be a glycoprotein; this remains to be determined. Study of the expression of AOG determined that the gene was expressed in both leaves and hypocotyls of plants treated with abscisic acid. It was also demonstrated that drought and wounding increase its expression in leaves, and to an even greater extent in hypocotyls.
   enzyme: Glyma.17G019500 [Glycine max], encoded by Glyma.17G019500
   enzyme: Glyma.16G033700 [Glycine max], encoded by Glyma.16G033700
   enzyme: Glyma.07G254900 [Glycine max], encoded by Glyma.07G254900
   enzyme: Glyma.02G104700 [Glycine max], encoded by Glyma.02G104700
   enzyme: Glyma.02G104300 [Glycine max], encoded by Glyma.02G104300
   enzyme: Glyma.07G254800 [Glycine max], encoded by Glyma.07G254800
   enzyme: cinnamate glucosyltransferase [Arabidopsis thaliana], encoded by UGT84B1 (AT2G23260); evidence: PMID 12445128, 11042207. Note: Out of 10 putative UDP-glucosyltransferases from the Arabidopsis genome, only UGT84B1 showed high activity towards IAA in an in-vitro assay using purified recombinant proteins. This protein was also shown to be able to catalyze the glucosylation of the naturally-occuring 2-cis-abscisate, as well as its 'unnatural' counterpart: (-)-ABA. The significance of the dual glucosylation of this enzyme remains uncertain. When constitutively overexpressed in planta the UGT84B1 gene was shown to be able to disturb IAA homeostasis [PMID 11042207, 12445128].

Genes (31): TOGT1, FaGT2, LjContig00222g0010297, Glyma.02G105300, Lj4g0011175, Lj4g0025345, Lj4g0017317, Lj1g0007161, Lj3g0000963, Glyma.02G104800, Glyma.02G105100, Lj4g0004361, Lj4g0020319, Glyma.02G104500, Glyma.07G215500, Glyma.17G019400, Glyma.17G019600, Glyma.02G104900, Lj4g0023686, AOG, Lj6g0025855, Glyma.17G019500, Glyma.16G033700, Lj6g0022690, Glyma.07G254900, Glyma.02G104700, Glyma.02G104300, Lj4g0000540, Glyma.07G254800, UGT84B1, Lj1g0021979

Identifier: PWY-5968
Pathway class: Cinnamate Biosynthesis
Expected taxonomic range: Viridiplantae
References: PMID 17323078, 16668858, 6231280

Summary:
Fragaria x ananassa fruits accumulate cinnamoyl glucose esters during fruit ripening. These esters may be the precursors of the extensive secondary metabolites that contribute to aroma and flavor of the fully ripe fruits. These glucosides either serves as storage compounds, activated intermediates or as bioactive defense compounds [PMID 17323078]. In Vanilla planifolia cultures, the induction of UDP-glc;trans cinnamic acid glucosyl-transferase happens after 24 hours after being elicited with kinetin [PMID 16668858]. cinnamoyl-β-D-glucoside is an intermediate in the chlorogenic acid biosynthesis of Ipomoea batatas [PMID 6231280].
